TCEAL1: innate immunity interactions
Curated in InnateDB. Organism: Homo sapiens.

USP11 interacts with TCEAL1 (physical association). anti tag coimmunoprecipitation, epithelial cell, embryonic kidney cell line, PMID 19615732; affinity chromatography technology, PMID 19615732; affinity chromatography technology, PMID 17353931